Reaction class: C1b-C2b:*-*:C1b+C2b-C2b+C2b; C1b-C2b:*-*:C1b+C2b-C2b+C2b; C1b-C2b:*-*:C1b+C2c-C2b+C2c; C1b-C2b:*-*:C1b+C2c-C2b+C2c; C2b-C2b:*-*:C1b+C2c-C2b+C2c; C2b-C2b:*-*:C1b+C2c-C2b+C2c; C2c-C2c:*-*:C1a+C1b+C2b-C1a+C1b+C2b; C2c-C2c:*-*:C1a+C1b+C2b-C1a+C1b+C2b
KEGG reaction class RC03092 (atom-type changes at the reaction centre, the different atoms and the matched atoms)

[Substrate-product pairs]
* 15-cis-Phytoene / 9,15,9'-tricis-zeta-Carotene

[Reactions]
* 15-cis-Phytoene + 2 Plastoquinone <=> 9,15,9'-tricis-zeta-Carotene + 2 Plastoquinol (R09652)
